# Cerebral Primitive Neuroectodermal Tumor
Organism: Homo sapiens
Source: DisGeNet, disease

Members (8):
EWSR1, HES1, HEY1, NOTCH2, PMS2, PON1, PTCH1, SMO